ZDB-PUB-190308-11 Starmaker
Organism: Danio rerio
Type: Gene Ontology causal activity model

Activities:
1. activity of stm [direct assay: PMID 30840836]
   is causally upstream of or within otolith mineralization [direct assay: PMID 30840836]
2. activity of stm [mutant phenotype: PMID 14551434]
   is causally upstream of or within otolith morphogenesis [mutant phenotype: PMID 14551434]

Gene products: stm